Organism: Homo sapiens
Type: enzyme
EC: 2.3.2.27
Location: Nucleus; Cytoplasm
General function: Involved in zinc ion binding
Specific function: E3 ubiquitin-protein ligase that promotes the degradation of insoluble ubiquitinated proteins, including insoluble PAX6, poly-Gln repeat expanded HTT and poly-Ala repeat expanded ARX. Mediates PAX6 ubiquitination leading to proteasomal degradation, thereby modulating cortical neurogenesis. May also inhibit PAX6 transcriptional activity, possibly in part by preventing the binding of PAX6 to its consensus sequences. May contribute to the regulation of the intracellular level of HN (humanin) or HN-containing proteins through the proteasomal degradation pathway. Mediates MED15 ubiquitination leading to proteasomal degradation. May contribute to the innate restriction of retroviruses. Upon overexpression, reduces HIV-1 and murine leukemia virus infectivity, by suppressing viral gene expression. Antiviral activity depends on a functional E3 ubiquitin-protein ligase domain. May regulate TRIM5 turnover via the proteasome pathway, thus counteracting the TRIM5-mediated cross-species restriction of retroviral infection at early stages of the retroviral life cycle
Domains: zf-C3HC4 (PF00097), zf-B_box (PF00643), SPRY (PF00622)

Associated metabolites:
Adenosine monophosphate; Pyrophosphate; Adenosine triphosphate; Phosphate; Humanin

Gene Ontology:
Component: intracellular; cell part
Function: protein binding; zinc ion binding; transition metal ion binding; ion binding; binding; metal ion binding; cation binding

References:
PMID 14702039, PMID 15489334, PMID 16710414, PMID 11331580, PMID 16904669, PMID 18248090

Protein: E3 ubiquitin-protein ligase TRIM11 (gene TRIM11, UniProt Q96F44, HMDBP09315, locus 1q42.13); also called Protein BIA1, RING finger protein 92, Tripartite motif-containing protein 11